Acylphosphatase-2 (gene ACYP2, UniProt P07033, BMDBP00192)

Organism: Bos taurus
Type: enzyme
EC: 3.6.1.7
General function: Energy production and conversion
Specific function: Its physiological role is not yet clear.

Associated metabolites:
Phosphate